Gm24787 (MGI:MGI:5454564)
GO-CAM causal activity model. Organism: Mus musculus.

Annotated activities:
- Gm24787 acts causally upstream of or within response to bacterium [expression pattern: PMID 23012479]